probable transcriptional regulator (PA4659)

Organism: Pseudomonas aeruginosa PAO1
Location: Cytoplasmic
General function: regulation of transcription, DNA-templated, methionine biosynthetic process
Specific function: methionine synthase activity, cobalamin binding, metal ion binding, DNA binding

Gene Ontology:
Function: methionine synthase activity; cobalamin binding; metal ion binding; DNA binding
Process: regulation of transcription, DNA-templated; methionine biosynthetic process